Relations of Homo sapiens PAH in PhosphoSitePlus, through Pathway Commons

PAH has its phosphorylation controlled by PRKACA [PMID 11359875, 12185072, 15096628, 20937381, 24275569].